Decreased, Synthesis of NE
Key event 528, AOP-Wiki

Level of organisation: Cellular
Cell type: noradrenergic cell
Component: process norepinephrine biosynthetic process (GO:0042421), object (R)-noradrenaline (CHEBI:18357), action decreased

Part of:
- Xenobiotic Inhibition of Dopamine-beta-Hydroxylase and subsequent reduced fecundity (AOP 73, as key event)